PTAFR
Organism: Homo sapiens
Protein name: Platelet-activating factor receptor

Ligands in cell-cell communication lists:
- AGT (Angiotensinogen): listed by NicheNet v1; predicted
- AVP (Vasopressin-neurophysin 2-copeptin): listed by NicheNet v1; predicted
- CCK (Cholecystokinin): listed by NicheNet v1; predicted
- EDN1 (Endothelin-1): listed by NicheNet v1; predicted
- EDN2 (Endothelin-2): listed by NicheNet v1; predicted
- EDN3 (Endothelin-3): listed by NicheNet v1; predicted
- F2 (Prothrombin): listed by NicheNet v1; predicted
- GAST (Gastrin): listed by NicheNet v1; predicted
- GCG (Pro-glucagon): listed by NicheNet v1; predicted
- GHRL (Appetite-regulating hormone): listed by NicheNet v1; predicted
- GNRH1 (Progonadoliberin-1): listed by NicheNet v1; predicted
- GRP (Gastrin-releasing peptide): listed by NicheNet v1; predicted
- Ginkgolide B: listed by MetaLinksDB; metabolite binding; score 895; score 956
- HCRT (Hypocretin neuropeptide precursor): listed by NicheNet v1; predicted
- NMB (Neuromedin-B): listed by NicheNet v1; predicted
- NPFF (Pro-FMRFamide-related neuropeptide FF): listed by NicheNet v1; predicted
- NTS (Neurotensin/neuromedin N): listed by NicheNet v1; predicted
- OXT (Oxytocin-neurophysin 1 proprotein): listed by NicheNet v1; predicted
- PMCH (Pro-MCH): listed by NicheNet v1; predicted
- PROK1 (Prokineticin-1): listed by NicheNet v1; predicted
- Pinusolide: listed by MetaLinksDB; metabolite binding; score 410
- QRFP (Orexigenic neuropeptide QRFP): listed by NicheNet v1; predicted
- SAA1 (Serum amyloid A-1 protein): listed by NicheNet v1; predicted
- TRH (Pro-thyrotropin-releasing hormone): listed by NicheNet v1; predicted
- UTS2 (Urotensin-2): listed by NicheNet v1; predicted
- UTS2B (Urotensin-2B): listed by NicheNet v1; predicted
- XCL1 (Lymphotactin): listed by NicheNet v1; predicted
- XCL2 (Cytokine SCM-1 beta): listed by NicheNet v1; predicted